Organism: Lactobacillus fermentum IFO 3956
Source: RegPrecise 3
Regulator type: Transcription factor
Regulation mode: repressor
Size: 2 genes in 1 operons
Method: comparative genomics reconstruction; positions are relative to the first gene's start codon

Regulated operons:
Operon lacL-lacM
  Site: TAATATTTACTAAACTTTT at -91 (score 5.5)
  lacL (LAF_0247): Beta-galactosidase large subunit (EC 3.2.1.23)
  lacM (LAF_0248): Beta-galactosidase small subunit (EC 3.2.1.23)

Regulon: GalR regulon
Biological process: Galactosides utilization; Galactose utilization
Effector: Galactose
Regulator family: LacI
Regulator locus tag: LAF_1790
Regulog: GalR - Lactobacillaceae
